Candidate Homo sapiens genes, from OCR of the figure and alias matching: BAX, TRADD, FADD, BID

Caption: Apoptosis signaling pathways induced by icariin and icariside II. Icariin and icariside II induce apoptosis of tumor cells through two pathways, extrinsic (receptor-mediated) pathway and intrinsic (mitochondria-mediated) pathway. The binding of TNF-α with TNFR1 leads to the formation of TRADD and RIP, then the two factors combine with FADD and procaspase-8, which are resulted from FasL/FasR pathway, leading to the formation of death inducing signaling complex (DISC) and activating caspase-8. Activated caspase-8 stimulates the downstream caspase-3 and PARP, resulting in apoptosis, or cleaves Bid, which is the link between extrinsic pathway and intrinsic pathway, leading to the activation of intrinsic pathway. The cellular stress, activation of t-Bid, or modulation of Bax/Bcl-2 result in the downregulation of mitochondrial membrane potential and subsequent release of cytochrome c. Once released to cytosol, cytochrome c interacts with Apaf-1, resulting in the activation of caspase-9, which then activates caspase-3 resulting in cell death. Activation of NF-κB leads to the activation of several anti-apoptotic factors, which subsequently block the mitochondria-mediated pathway. Tumor cells produce ROS at higher levels, leading to the activation of p38 and p53, and subsequent apoptosis, (← activation; ⊥ inhibition).
Paper: The Anticancer Properties of Herba Epimedii and Its Main Bioactive Componentsicariin and Icariside II. Meixia Chen, et al. Nutrients. 2016 Sep;8(9):563. PMC5037548, F4
Pathway figure: Apoptosis signaling pathways induced by icariin and icariside II
